A KEGG ortholog group

## Diseases
- Primary ciliary dyskinesia (H00564)

## Functional classification
- KEGG Orthology (KO) > Brite Hierarchies > Protein families: signaling and cellular processes > Cilium and associated proteins
- Cilium and associated proteins > Motile cilia and associated proteins > ODA docking complex

Name of this ortholog: outer dynein arm-docking complex subunit 2
KEGG ortholog K24125
Symbol: ODAD2, ARMC4

## Genes in model organisms
- Homo sapiens (human): ODAD2
- Mus musculus (house mouse): Odad2
- Drosophila melanogaster (fruit fly): gudu
- Rattus norvegicus (rat): Odad2
- Danio rerio (zebrafish): odad2

## References
- Hjeij R et al. ARMC4 mutations cause primary ciliary dyskinesia with randomization of left/right body asymmetry. Am J Hum Genet 93:357-67 (2013) doi:10.1016/j.ajhg.2013.06.009
